SynGO synapse annotation of Fxyd6
GO-CAM causal activity model. Organism: Mus musculus.
Rationale: FXYD6 is localized to presynaptic and postsynaptic membranes. FXYD6 is a poorly characterized member of the FXYD protein family with one transmembrane domain (See reference). In the present study it has been found to be specifically enriched in FASS-sorted, VGluT1Venus-containing synaptosomes. Subcellular fractionation revealed FXYD6 to be strongly enriched in the synaptic plasma membrane fraction (LP1B, Fig.6 B). Immunocytochemistry of cultured hippocampal neurons revealed a somatodendritic and axonal localization and punctate labelling in direct apposition to VGluT1 and PSD-95 immunoreactivity (Fig.6D). Pre-embedding immuno-gold labelling demonstrates localization of FXYD6 at presynaptic, axonal, and dendritic plasma membranes in the hippocampus and striatum (Fig.6E,F and Fig. S3D). Antibody: FXYD6 (1:2,000; Delprat et al, 2007): A polyclonal FXYD6 antibody directed against a C-terminal glu- tathione S-transferase fusion peptide of mouse FXYD6 (62- CSFNQKPRAPGDEEAQVENLITTNAAEPQKAEN) was pro- duced by Pascal Béguin. No KO-control.. Experimental description: Briefly, forebrains of one or two mice were homogenized...
Gene products: Fxyd6

Annotated activities:
1. activity of Fxyd6 [PMID 24413018]
   occurs in: postsynaptic membrane (part of glutamatergic synapse (part of hippocampal formation)) [PMID 24413018]

2. activity of Fxyd6 [PMID 24413018]
   occurs in: postsynaptic membrane (part of glutamatergic synapse (part of striatum)) [PMID 24413018]